# Iodoquinol (USP)
KEGG drug D00581
Also called: Diiodohydroxyquinoline (INN); Yodoxin (TN)

Properties:
Formula: C9H5I2NO
Exact mass: 396.8461
Mol weight: 396.95

Efficacy:
Amebicide

Classification:
Anatomical Therapeutic Chemical (ATC) classification > G GENITO URINARY SYSTEM AND SEX HORMONES > G01 GYNECOLOGICAL ANTIINFECTIVES AND ANTISEPTICS > G01A ANTIINFECTIVES AND ANTISEPTICS, EXCL. COMBINATIONS WITH CORTICOSTEROIDS > G01AC Quinoline derivatives > G01AC01 Diiodohydroxyquinoline
Antimicrobials > Antiparasitics > Agents against Amebiasis and other antiprotozoals > Hydroxyquinoline derivatives

Comment:
Quinoline derivative
Same as: C07636
ATC code: G01AC01

Cross-references:
CAS: 83-73-8
PubChem: 7847647
LigandBox: D00581
NIKKAJI: J4.643D
